Organism: Homo sapiens

Steps, following the curated links (steps without a link are placed after those that make their inputs):

(1) Dissociation
Inputs: GPCR:G proteins {form 4} [plasma membrane]
Outputs: G beta:G gamma [plasma membrane] + G alpha i_GTP [plasma membrane] + GPCR [integral component of plasma membrane]
Where:
  GPCR:G proteins {form 4} = complex of G alpha i_GTP:(G beta:G gamma), GPCR
  G alpha i_GTP:(G beta:G gamma) = complex of G alpha i_GTP, G beta:G gamma
  G alpha i_GTP = complex of GTP, G alpha i
  G alpha i: any of GNAI1, GNAI2
  G beta:G gamma = complex of G beta, G gamma
  G beta: any of GNB5, GNB3
  G gamma: any of GNGT2
  GPCR: any of FZD2, DRD2, SMO, GRM8, AGTR2, ADORA1, FZD3, DRD3, FZD6, CXCR2, CXCR1, FZD7, DRD5, DRD4, GRM2, GRM6, AGTR1, GRM4, GRM3, GRM7, FZD10, FZD9, FZD1, DRD1, GRM1, FZD4, FZD8, GRM5, ADORA2B, ADORA2A, FZD5
Evidence (PubMed): 14734786

(2) Binding
Inputs: GPCR [integral component of plasma membrane] + GPCR ligand [extracellular]
Outputs: GPCR ligand:GPCR [plasma membrane]
Where:
  GPCR ligand: any of IFNG, IFNB1, IFNA17, IFNA14, IFNA5, IFNA21, IFNA7, IFNA10, INHBA, IFNA1, PDGFA, FGF10, CGA, IFNA2, IL16, CCK, KNG1, VEGFD, SST, WNT1, IL10, WNT11, AGT, BMP7, BDNF, SCT, GIP, FGF5, BMP15, FGF6, IL15, TNFSF10, CD86, DLL4, TNF, LTA, FGF7, AREG, CD80, LIF, EDN3, WNT7B, EREG, WNT3A, WNT3, GAST, TRH, NRG4, MLN, IGF2, WNT8B, WNT2B, IL6, FGF1, GDF3, NRG1, IL7, FGF3, LEP, TAC1, WNT9B, WNT9A, WNT7A, WNT4, GDF6, INS, FGF23, NODAL, NPY, FGF20, WNT10B, MSTN, JAG2, FGF9, IL3, PYY, HBEGF, WNT10A, FGF21, POMC, FASLG, AVP, GAL, OXT, KITLG, IL11, IHH, THPO, EDN2, TXLNA, INHBE, NPPA, IL13, VEGFC, VEGFB, IL18, VEGFA, GDF7, GNRH1, CSF3, BMP8B, NGF, TGFB1, TGFA, EGF, FGF19, NDP, GDF10, INHBC, PDGFB, CSF2, IGF1, IFNA16, IFNA4, IFNA6, BMP3, BMP4, BMP2, PRLH, IFNW1, WNT6, FGF18, BTC, DLL1, JAG1, FGF22, WNT5B, WNT8A, DLL3, TGFB2, DBI, FGF17, WNT16, GRP, GDNF, IL17A, GDF5, FGF14, FGF11, FGF13, IFNA8, NTF4, HGF, DHH, FGF16, NRG2, EDN1, CALCB, PPY, WNT5A, GHRH, VIP, GCG, CD40LG, BMP10, GDF11, IL12B, WNT2, IL12A, CXCL8, CALCA, FGF2, INHBB, NTF3, GH1, PRL, SHH, NRG3, TAC3, LHB, FSHB, TSHB, TGFB3, IL5, IL4, INHA, FGF4, BMP6, BMP5, GDF2, IL9, GDF9, CRH, FGF8, EPO, IL1B, IL1A
  GPCR ligand:GPCR = complex of GPCR ligand, GPCR
Evidence (PubMed): 14734786

(3) Binding
Inputs: G alpha i_GDP + G beta:G gamma
Outputs: G alpha i_GDP:(G beta:G gamma)
Location: plasma membrane
Where:
  G alpha i_GDP = complex of GDP, G alpha i
  G alpha i_GDP:(G beta:G gamma) = complex of G beta:G gamma, G alpha i_GDP
Evidence (PubMed): 14734786

Members (sub-pathways included) (253): ADCY1, ADCY10, ADCY2, ADCY3, ADCY4, ADCY5, ADCY6, ADCY7, ADCY8, ADCY9, ADORA1, ADORA2A, ADORA2B, AGT, AGTR1, AGTR2, AREG, AVP, BDNF, BMP10, BMP15, BMP2, BMP3, BMP4, BMP5, BMP6, BMP7, BMP8B, BTC, CALCA, CALCB, CCK, CD40LG, CD80, CD86, CGA, CRH, CSF2, CSF3, CXCL8, CXCR1, CXCR2, DBI, DHH, DLL1, DLL3, DLL4, DRD1, DRD2, DRD3, DRD4, DRD5, EDN1, EDN2, EDN3, EGF, EPO, EREG, FASLG, FGF1, FGF10, FGF11, FGF13, FGF14, FGF16, FGF17, FGF18, FGF19, FGF2, FGF20, FGF21, FGF22, FGF23, FGF3, FGF4, FGF5, FGF6, FGF7, FGF8, FGF9, FSHB, FZD1, FZD10, FZD2, FZD3, FZD4, FZD5, FZD6, FZD7, FZD8, FZD9, GAL, GAST, GCG, GDF10, GDF11, GDF2, GDF3, GDF5, GDF6, GDF7, GDF9, GDNF, GH1, GHRH, GIP, GNAI1, GNAI2, GNAS, GNB3, GNB5, GNGT2, GNRH1, GRM1, GRM2, GRM3, GRM4, GRM5, GRM6, GRM7, GRM8, GRP, HBEGF, HGF, IFNA1, IFNA10, IFNA14, IFNA16, IFNA17, IFNA2, IFNA21, IFNA4, IFNA5, IFNA6, IFNA7, IFNA8, IFNB1, IFNG, IFNW1, IGF1, IGF2, IHH, IL10, IL11, IL12A, IL12B, IL13, IL15, IL16, IL17A, IL18, IL1A, IL1B, IL3, IL4, IL5, IL6, IL7, IL9, INHA, INHBA, INHBB, INHBC, INHBE, INS, JAG1, JAG2, KITLG, KNG1, LEP, LHB, LIF, LTA, MLN, MSTN, NDP, NGF, NODAL, NPPA, NPY, NRG1, NRG2, NRG3, NRG4, NTF3, NTF4, OXT, PDGFA, PDGFB, POMC, PPY, PRL, PRLH, PYY, RGS1, RGS10, RGS11, RGS12, RGS13, RGS14, RGS16, RGS17, RGS18, RGS19, RGS2, RGS20, RGS3, RGS4, RGS5, RGS6, RGS7, RGS8, RGS9, SCT, SHH, SMO, SST, TAC1, TAC3, TGFA, TGFB1, TGFB2, TGFB3, THPO, TNF, TNFSF10, TRH, TSHB, TXLNA, VEGFA, VEGFB, VEGFC, VEGFD, VIP, WNT1, WNT10A, WNT10B, WNT11, WNT16, WNT2, WNT2B, WNT3, WNT3A, WNT4, WNT5A, WNT5B, WNT6, WNT7A, WNT7B, WNT8A, WNT8B, WNT9A, WNT9B

Pathway: Heterotrimeric GTP-binding protein coupled receptor signaling pathway (through G alpha i, adenylate cyclase and cAMP) ( GPCR signaling (G alpha i) )
INOH (Pathway Commons 12) MI0019544

Child pathways:
- G alpha i GDP-GTP exchange signaling ( GPCR signaling (G alpha i) ) (followed by: )
- Adenylate cyclase inactivation signaling ( GPCR signaling (G alpha i) )
- Negative regulation of (Binding of G alpha i-GTP and adenylate cyclase) ( GPCR signaling (G alpha i) )
- Negative regulation of (G alpha i GDP-GTP exchange signaling) ( GPCR signaling (G alpha i) )

Evidence (PubMed): 14734786